# Rex regulon

Organism: Lactobacillus fermentum IFO 3956
Source: RegPrecise 3
Regulator type: Transcription factor
Regulation mode: repressor
Size: 4 genes in 4 operons
Method: comparative genomics reconstruction; positions are relative to the first gene's start codon

Regulated operons:
Operon gldA
  Site: TTGTTAAAACATACACAA at -39 (score 5)
  gldA (LAF_0639): Glycerol dehydrogenase (EC 1.1.1.6)
Operon butA
  Site: TTGTGAAGTCTGTTACAA at -78 (score 4.2)
  butA (LAF_1480): 2,3-butanediol dehydrogenase, S-alcohol forming, (R)-acetoin-specific (EC 1.1.1.4)
Operon adhB
  Sites: TTGTAGAAAAATTCACCA at -201 (score 4.5); ATGTTAAAAAGTTAACAA at -89 (score 5.2)
  adhB (LAF_1372): Alcohol dehydrogenase (EC 1.1.1.1), Zn-dependent
Operon adhE
  Sites: TTGAAATTTAATTCACAA at -151 (score 4.9); TTGTTGACTAAATCACAA at -85 (score 4.5)
  adhE (LAF_0277): Alcohol dehydrogenase (EC 1.1.1.1), Fe-dependent; Acetaldehyde dehydrogenase (EC 1.2.1.10)

Biological process: Energy metabolism
Effector: NADH
Regulator family: Rex
Regulator locus tag: LAF_0324
Regulog: Rex - Lactobacillaceae
